FKBP10 (Homo sapiens): relations recorded in Comparative Toxicogenomics Database
Gene-to-gene relations here were derived automatically, often by joining two papers through a shared chemical. They need not mean that one gene acts on the other.

FKBP10 has its expression controlled by FGF2 [PMID 37664457].
FKBP10 is affected by (-)-epigallocatechin 3-gallate [PMID 22079256]; 3,3',5-triiodo-L-thyronine [PMID 23397585]; 4,4'-sulfonyldiphenol [PMID 34186270]; Bisphenol B [PMID 34186270]; Resveratrol [PMID 23557933]; acrylamide [PMID 32763439]; aflatoxin B1 [PMID 30157460]; amiodarone [PMID 19774075]; atrazine [PMID 22378314]; benzo[a]pyrene [PMID 22316170, 27901495, 32717239]; bisphenol A [PMID 34186270, 37567409]; bisphenol F [PMID 34186270]; doxorubicin [PMID 29803840]; gallic acid [PMID 34408198]; isotretinoin [PMID 20436886]; ivermectin [PMID 32959892]; kojic acid [PMID 16595896]; methylmercury chloride [PMID 23179753, 28001369]; potassium chromate [PMID 22079256]; quercetin [PMID 21632981]; sodium arsenite [PMID 18812580, 34032870]; sunitinib [PMID 31533062]; thimerosal [PMID 27188386]; torcetrapib [PMID 23228038]; valproic acid [PMID 25979313, 28001369, 29154799].
FKBP10 is affected by vorinostat [PMID 27188386].